TMEM176B (Homo sapiens): relations recorded in Comparative Toxicogenomics Database

TMEM176B is affected by 4,4'-sulfonyldiphenol [PMID 27685785]; FR900359 [PMID 37730182]; N-methyl-4-phenylpyridinium [PMID 24810058]; aflatoxin B1 [PMID 20106945, 27153756]; amphotericin B [PMID 28534445]; benzo[a]pyrene [PMID 27901495, 32234424]; bis(2-ethylhexyl) phthalate [PMID 31163220]; calcitriol [PMID 26485663]; cyclosporin A [PMID 20106945, 27989131]; diazinon [PMID 22964155]; doxorubicin [PMID 29803840]; methotrexate [PMID 24449571]; nickel atom [PMID 25583101]; paracetamol [PMID 22230336, 29067470, 33387578]; sodium arsenite [PMID 28589171]; sunitinib [PMID 31533062]; valproic acid [PMID 29154799].